Curated chemical-gene interactions, Comparative Toxicogenomics Database
Organism: Homo sapiens

The compound analog results in decreased expression of protein:
- CCND1, CDKN1B (PMID 15890017)

The compound affects the folding of protein:
- AS3MT (PMID 22955273)

The compound results in increased reduction of protein:
- AS3MT (PMID 25349987)

The compound analog results in decreased phosphorylation of protein:
- RB1 (PMID 15890017)

Interactions in context:
- ABCC2 protein affects the transport of [Mercury co-treated with the compound] (PMID 21134393)
- [[stearic acid binds to ALB protein] which affects the susceptibility to Clozapine] which affects the reduction of the compound (PMID 31400341)
- [[[stearic acid binds to ALB protein] which affects the susceptibility to Clozapine] which affects the reduction of the compound] which affects the activity of ALB protein (PMID 31400341)
- [ziprasidone results in increased reduction of the compound] which results in increased activity of ALB protein (PMID 31400341)
- APP protein mutant form results in decreased abundance of the compound (PMID 39172838)
- PF-06840003 inhibits the reaction [APP protein mutant form results in decreased abundance of the compound] (PMID 39172838)
- the compound promotes the reaction [AS3MT protein binds to and results in increased methylation of arsenite] (PMID 25349987)
- the compound promotes the reaction [AS3MT protein binds to S-Adenosylmethionine] (PMID 22955273)
- the compound promotes the reaction [AS3MT protein results in increased chemical synthesis of dimethylarsinous acid] (PMID 22955273)
- the compound promotes the reaction [AS3MT protein results in increased chemical synthesis of methylarsonite] (PMID 22955273)
- the compound promotes the reaction [AS3MT protein results in increased methylation of arsenite] (PMID 22955273)
- [the compound deficiency co-treated with Methionine deficiency] results in increased expression of ATF4 protein (PMID 23741617)
- the compound inhibits the reaction [[CBS protein co-treated with Methylmercury Compounds] results in increased chemical synthesis of methylmercury sulfide] (PMID 21951228)
- the compound inhibits the reaction [Dinitrochlorobenzene results in increased expression of CD86 protein] (PMID 20457211)
- the compound inhibits the reaction [Ethylmercuric Chloride results in increased expression of CD86 protein] (PMID 20457211)
- the compound inhibits the reaction [Thimerosal results in increased expression of CD86 protein] (PMID 20457211)
- [CTH protein co-treated with the compound] results in increased chemical synthesis of Hydrogen Sulfide (PMID 18029544)
- N-acetylpropargylglycine inhibits the reaction [[CTH protein co-treated with the compound] results in increased chemical synthesis of Hydrogen Sulfide] (PMID 18029544)
- the compound inhibits the reaction [Formaldehyde results in increased expression of CXCL8 protein] (PMID 27664576)
- [HTN3 protein modified form co-treated with Copper co-treated with the compound] results in increased abundance of Hydrogen Peroxide (PMID 18975018)
- the compound inhibits the reaction [cupric chloride results in decreased activity of KIF5A protein] (PMID 24853401)
- KYAT1 protein results in increased amination of [Mercuric Chloride co-treated with the compound] (PMID 22093698)
- MAPT protein mutant form results in decreased abundance of the compound (PMID 39172838)
- PF-06840003 inhibits the reaction [MAPT protein mutant form results in decreased abundance of the compound] (PMID 39172838)
- the compound inhibits the reaction [Formaldehyde results in increased expression of MMP1 protein] (PMID 27664576)
- the compound inhibits the reaction [[Arsenic co-treated with RET protein] results in increased secretion of MMP2 protein alternative form] (PMID 21195159)
- the compound promotes the reaction [MPO protein results in increased oxidation of dibromoacetonitrile] (PMID 25614581)
- the compound promotes the reaction [[MPO protein results in increased oxidation of dibromoacetonitrile] which results in increased chemical synthesis of Cyanides] (PMID 25614581)
- the compound inhibits the reaction [Tosylphenylalanyl Chloromethyl Ketone results in decreased phosphorylation of NFKBIB protein] (PMID 10381628)
- the compound inhibits the reaction [Mercury results in decreased activity of SLC22A4 protein] (PMID 25490951)
- the compound inhibits the reaction [methylmercuric chloride results in decreased activity of SLC22A4 protein] (PMID 25490951)
- SLC3A1 protein results in increased uptake of the compound (PMID 18845132)
- the compound inhibits the reaction [linsidomine results in increased expression of SOD2 mRNA] (PMID 9741582)
- the compound inhibits the reaction [Peroxynitrous Acid results in increased expression of SOD2 mRNA] (PMID 9741582)
- TXNRD1 gene mutant form inhibits the reaction [diphenyldiselenide results in increased abundance of the compound] (PMID 23360449)

Effects on cell and tissue processes:
- [[Melatonin co-treated with ortho-topolin riboside] affects amino acid metabolic process] which results in decreased abundance of the compound, in A549 Cells (PMID 38325522)
- [[Melatonin co-treated with ortho-topolin riboside] affects amino acid metabolic process] which results in decreased abundance of the compound, in Lung, Cell Line, Tumor (PMID 38325522)
- [ortho-topolin riboside affects amino acid metabolic process] which affects the abundance of the compound, in Lung, Cell Line, Tumor (PMID 35066937)
- [ortho-topolin riboside affects amino acid metabolic process] which results in decreased abundance of the compound, in Lung, Cell Line, Tumor (PMID 38325522)
- [[Vehicle Emissions results in increased abundance of Air Pollutants] which affects amino acid metabolic process] which results in decreased abundance of the compound, in Plasma (PMID 38136241)
- the compound inhibits the reaction [Tosylphenylalanyl Chloromethyl Ketone results in increased apoptotic process], in Jurkat Cells (PMID 10381628)
- the compound inhibits the reaction [Tosylphenylalanyl Chloromethyl Ketone results in increased apoptotic process], in B-Lymphocytes, Cell Line, Transformed (PMID 19679660)
- the compound results in decreased cell death, in Lung, Fibroblasts, Cells, Cultured (PMID 7929609)
- the compound inhibits the reaction [Tosylphenylalanyl Chloromethyl Ketone results in decreased cell population proliferation], in Jurkat Cells (PMID 10381628)
- the compound inhibits the reaction [Cystine deficiency results in decreased cellular metabolic process], in Kidney Tubules, Proximal, Epithelial Cells, Cell Line, Transformed (PMID 34785303)
- the compound affects cellular response to chemical stimulus, in Cells (PMID 19479028)
- [[Cadmium Chloride results in increased abundance of Cadmium] which affects cysteine metabolic process] which results in decreased abundance of the compound, in THP-1 Cells, Macrophages (PMID 32917723)
- [Patulin affects cysteine metabolic process] which results in decreased abundance of the compound, in HEK293 Cells (PMID 35772596)
- [Patulin affects cysteine metabolic process] which results in decreased abundance of the compound, in Kidney Tubules, Proximal, Cell Line, Transformed (PMID 35772596)
- [sodium arsenite affects cysteine metabolic process] which results in increased abundance of the compound, in HeLa Cells, Intracellular Space (PMID 35298964)
- [Aluminum results in decreased uptake of the compound] which results in decreased glutathione biosynthetic process, in Neural Stem Cells, Cell Line, Tumor (PMID 26989453)
- [Arsenic results in decreased uptake of the compound] which results in decreased glutathione biosynthetic process, in Neural Stem Cells, Cell Line, Tumor (PMID 26989453)
- [Lead results in decreased uptake of the compound] which results in decreased glutathione biosynthetic process, in Neural Stem Cells, Cell Line, Tumor (PMID 26989453)
- [Mercury results in decreased uptake of the compound] which results in decreased glutathione biosynthetic process, in Neural Stem Cells, Cell Line, Tumor (PMID 26989453)
- [Thimerosal results in decreased uptake of the compound] which results in decreased glutathione biosynthetic process, in Neural Stem Cells, Cell Line, Tumor (PMID 26989453)
- the compound inhibits the reaction [benoxaprofen results in decreased leukocyte chemotaxis], in Neutrophils (PMID 4072830)
- the compound results in increased negative regulation of toxin transport, in MCF-7 Cells (PMID 28174119)
- [the compound results in increased negative regulation of toxin transport] which results in decreased import of beta-N-methylamino-L-alanine, in MCF-7 Cells (PMID 28174119)
- the compound inhibits the reaction [Formaldehyde results in increased positive regulation of prostaglandin biosynthetic process], in Foreskin, Keratinocytes, Cells, Cultured (PMID 27664576)
- the compound inhibits the reaction [[Formaldehyde results in increased positive regulation of prostaglandin biosynthetic process] which results in increased abundance of Dinoprostone], in Foreskin, Keratinocytes, Cells, Cultured (PMID 27664576)
- [[Mustard Gas results in increased protein alkylation] which results in increased alkylation of TRPA1 protein] which results in increased alkylation of the compound, in HEK293 Cells (PMID 36371551)
- [Cantharidin affects regulation of cellular metabolic process] which results in decreased abundance of the compound, in Hepatocytes, Cell Line (PMID 32726682)
- [ochratoxin A affects regulation of cellular metabolic process] which results in decreased abundance of the compound, in Kidney Tubules, Proximal, Cell Line (PMID 30559759)
- [the compound co-treated with Selenious Acid] results in increased selenium compound metabolic process, in MCF-7 Cells (PMID 28070112)
- [[the compound co-treated with Selenious Acid] results in increased selenium compound metabolic process] which results in increased import of Selenium, in MCF-7 Cells (PMID 28070112)
- [[Air Pollutants results in increased abundance of Ozone] which affects serine family amino acid metabolic process] which affects the abundance of the compound, in Serum (PMID 35091019)
- the compound results in decreased xenobiotic transmembrane transport, in Chorion, Cell Line, Tumor (PMID 27818298)
- [the compound results in decreased xenobiotic transmembrane transport] which results in decreased import of Gabapentin, in Chorion, Cell Line, Tumor (PMID 27818298)

Compound: Cysteine (MeSH D003545)
